Pathway: lipopolysaccharide metabolism
Organism: Salmonella dublin (strain CT_02021853)

Class: Bacterial outer membrane biogenesis

Member: Lipopolysaccharide core heptose(II)-phosphate phosphatase, gene ais (SeD_A2640), UniProt B5FNT6, EC 3.1.3.-
  Location: Periplasm
  Function: Catalyzes the dephosphorylation of heptose(II) of the outer membrane lipopolysaccharide core.
  Evidence for the pathway: by sequence model
